Pathway: benzoate degradation via hydroxylation
Organism: Pseudomonas fluorescens

Class: Aromatic compound metabolism

Sub-pathway: 3,4-dihydroxybenzoate from benzoate
Step 2 of 2: p-hydroxybenzoate hydroxylase, gene pobA, UniProt P00438, EC 1.14.13.2
  4-hydroxybenzoate + NADPH + O2 + H(+) = 3,4-dihydroxybenzoate + NADP(+) + H2O [RHEA:19477] PMID:10025942, PMID:10493859, PMID:1459126, PMID:7628466, PMID:7756982, PMID:9578477, PMID:9694855
  Cofactors: FAD
  Function: Catalyzes the incorporation of an atom of dioxygen into p-hydroxybenzoate (p-OHB) to form 3,4-dihydroxybenzoate (3,4DOHB). The reaction occurs in two parts: reduction of the flavin adenine dinucleotide (FAD) in the enzyme by reduced nicotinamide adenine dinucleotide phosphate (NADPH) in response to binding p-hydroxybenzoate to the enzyme and oxidation of reduced FAD with oxygen to form a hydroperoxide, which then oxygenates p-hydroxybenzoate.
  Evidence for the pathway: curator inference
